MNXR100361: Hydrolysis of glycylsarcosine for uptake

Reaction: glycine + sarcosine = glycyl-sarcosine + H2O
Mass and charge balanced.
Compounds:
- glycine (MNXM29; chebi:57305), C2H5NO2, charge 0, SMILES [NH3+]CC(=O)[O-]
- sarcosine (MNXM300; chebi:57433), C3H7NO2, charge 0, SMILES C[NH2+]CC(=O)[O-]
- glycyl-sarcosine (MNXM55458; chebi:155838), C5H10N2O3, charge 0, SMILES CN(CC(=O)[O-])C(=O)C[NH3+]
- H2O (WATER; mnx:WATER), H2O, charge 0, SMILES [H]O[H]

The same reaction in each source database:
- BiGG GLYSARCNc (Hydrolysis of glycylsarcosine for uptake): Glycine + Sarcosine C3H7NO2 = H2O H2O + Glycylsarcosine
- VMH GLYSARCNc: Water + Glycylsarcosine => Glycine + Sarcosine
